# alkanesulfonate,reduced-FMN:oxygen oxidoreductase
KEGG reaction R07210

Equation
Alkanesulfonate + Reduced FMN + Oxygen <=> Aldehyde + FMN + Sulfite + H2O

Compounds
- H2O (C00001, H2O)
- Oxygen (C00007, O2)
- FMN (C00061, C17H21N4O9P)
- Aldehyde (C00071, CHOR)
- Sulfite (C00094, H2SO3)
- Reduced FMN (C01847, C17H23N4O9P)
- Alkanesulfonate (C15521, CH3O3SR)

Substrate-product pairs
- FMN / Reduced FMN (RC00126)
- Aldehyde / Alkanesulfonate (RC01779)

Pathways
- Sulfur metabolism (map00920)

Enzymes
- alkanesulfonate monooxygenase (EC 1.14.14.5)

Orthologs
- FMN reductase (ssuE, msuE, K00299): E. coli ssuE
- alkanesulfonate monooxygenase (ssuD, msuD, K04091): E. coli ssuD

Cross-references
- RHEA: 23067
